# PPP1R17
Organism: Homo sapiens
Identifier: O96001
Protein name: Protein phosphatase 1 regulatory subunit 17

Regulation collected from pathway and interaction resources:
- PRKACA (cAMP-dependent protein kinase catalytic subunit alpha) acts on PPP1R17 [HPRD, PhosphoPoint, PhosphoSite, iPTMnet; PMID 10051666]
- PRKG1 (cGMP-dependent protein kinase 1) activates PPP1R17 [HPRD, KEGG, PhosphoPoint, PhosphoSite, SIGNOR, Wang, iPTMnet; PMID 10051666]
- Phosphorylation at Thr68 by PRKG1 [HPRD, KEA, PhosphoSite, SIGNOR; PMID 10051666]; PRKACA [HPRD, KEA, PhosphoSite; PMID 10051666]
- Phosphorylation at Thr119 by PRKG1 [HPRD, KEA, PhosphoSite, SIGNOR; PMID 10051666]; PRKACA [HPRD, KEA, PhosphoSite; PMID 10051666]

Intercellular roles and location: extracellular, intracellular